queuosine biosynthesis I (de novo)

Organism: Escherichia coli K-12 MG1655
Source: EcoCyc 27.1

Identifier: PWY-6700
Pathway class: Queuosine Biosynthesis and Salvage
Linked pathways: queuosine at position 34 of a tRNA -> queuosine at position 34 of a tRNAAsp + ATP + L-glutamate => glutamyl-queuosine at position 34 of a tRNAAsp + AMP + diphosphate + 2 H+; preQ0 -> preQ0 biosynthesis
Evidence: experimental

Summary:
Queuosine is an important 7-deazapurine"-modified nucleoside that is present in certain tRNAs in bacteria and most eukaryotes (with the exception of mycoplasmas and yeast). It is not found in the archaea [PMID 12697167]. Prokaryotes can synthesize queuosine de novo by a complex biosynthetic pathway, whereas eukaryotes are unable to synthesize it, and utilize a salvage system, acquiring the queuine base as a nutrient factor from their diet or from intestinal microflora [PMID 19925456]. E. coli K-12 is able to salvage the queuosine precursors preQ0 and preQ1 [PMID 28208705]. 

Queuosine and its derivatives occur exclusively at position 34 (the wobble position) in the anticodons of tRNAs coding for the amino acids L-histidine, L-aspartate, L-asparagine and L-tyrosine [PMID 4550561]. Each of these tRNAs posses the anticodon sequence GUN (positions 34-36), where N can be any nucleotide. Queuosine improves accuracy of translation [PMID 2988936, 11532950]. These tRNAs of the 'Q-family' originally contain guanine in the first position of anticodon, which is post-transcriptionally modified with queuine by an irreversible insertion during maturation. 

Beside the 7-deazaguanosine core, queuosine possesses an additional adaptation - a cyclopentenediol ring attached to an aminomethyl group at position 7. The cyclopentendiol ring can be further modified by glutamylation (see glutamyl-Q tRNAAsp synthetase) [PMID 16164993].

The first part of the pathway leading to formation of queuosine, up to the intermediate preQ0, is described in the pathway preQ0 biosynthesis. 

PreQ0 is a common intermediate, and is also found in the pathways leading to the biosynthesis of several 7-deazapurine antibiotics produced by Streptomyces species. Before it can be inserted into a tRNA, it is converted into preQ1 by the enzyme 7-cyano-7-deazaguanine reductase. This enzyme uses two NADPH molecules to reduce the nitrile group of preQ0 to an amino group [PMID 15767583]. The next enzyme, tRNA-guanine transglycosylase, catalyzes a complex reaction in which preQ1 is transferred into a target tRNA molecule, replacing the guanine base with the 7-aminomethyl-7-deazaguanine group at position 34 [PMID 8323579]. The enzyme recognizes the anticodon region of its substrate, and only acts on tRNAs that contain a GUN sequence [PMID 8494901].

The next enzyme, S-adenosylmethionine:tRNA ribosyltransferase-isomerase, transfers a ribose moiety from S-adenosyl-L-methionine to the 7-aminomethyl group of preQ1, resulting in the formation of the 2,3-epoxy-4,5-dihydroxycyclopentane ring of epoxyqueuosine and releasing adenine and L-methionine [PMID 8347586, 7849103]. In the last step of the pathway, the eopxy bonds are reduced, generating the final queuosine residue. The reaction is catalyzed by epoxyqueuosine reductase [PMID 21502530].

Review: [PMID 22905870]

Steps:
1. preQ0 + 2 NADPH + 3 H+ => preQ1 + 2 NADP+ (EC 1.7.1.13; RXN0-4022)
   enzyme: 7-cyano-7-deazaguanine reductase, encoded by queF (b2794); Km NADPH 0.2 µM, preQ0 1 µM, preQ0 1.5 µM, NADPH 6 µM, NADPH 36 µM; kcat preQ0 0.12 /s, NADPH 0.142 /s, NADPH 0.01 /s, preQ0 0.1268 /s, NADPH 0.0033 /s; evidence: experimental, PMID 15767583, 23410922, 23595998, 27754868. Note: None of the tested alternative nitrile substrates acetonitrile, benzonitrile and benzylcyanide were utilized by the enzyme [PMID 23410922]. The substrate range of the enzyme was further investigated by [PMID 23595998].
2. a guanine34 in tRNA + preQ1 => a 7-aminomethyl-7-deazaguanosine34 in tRNA + guanine (EC 2.4.2.29; RXN0-1321)
   enzyme: tRNA-guanine transglycosylase, encoded by tgt (b0406); cofactors: Zn2+; inhibited by FMPP (competitive), methylmethanethiosulfonate, 5,5'-dithio-bis-2-nitrobenzoate, dimethylsuberimidate, 7-methyl-preQ0 (competitive), N-ethylmaleimide, ethylacetimidate; Km a guanine34 in tRNA 0.12 µM, guanine 0.0988 µM; evidence: experimental, PMID 12877882, 12909636, 19874048, 8323579, 21640076. Note: The enzyme was first purified from E. coli B [PMID 107167].  Activity is sensitive to crosslinking reagents [PMID 8323579] and thiol reagents [PMID 9055203].
3. S-adenosyl-L-methionine + a 7-aminomethyl-7-deazaguanosine34 in tRNA => an epoxyqueuosine34 in tRNA + adenine + L-methionine + H+ (EC 2.4.99.17; RXN0-1342)
   enzyme: tRNA preQ1^34 S-adenosylmethionine ribosyltransferase-isomerase, encoded by queA (b0405); inhibited by sinefungin (competitive), S-adenosyl-L-homocysteine (competitive); Km S-adenosyl-L-methionine 101.4 µM, a 7-aminomethyl-7-deazaguanosine34 in tRNA 1.9 µM, S-adenosyl-L-methionine 98 µM; kcat S-adenosyl-L-methionine 0.042 /s; evidence: experimental, PMID 8347586, 12533518, 12731872
4. an epoxyqueuosine34 in tRNA + a reduced electron acceptor => queuine at position 34 of a tRNA + an oxidized electron acceptor + H2O (EC 1.17.99.6; RXN-12104)
   enzyme: epoxyqueuosine reductase, encoded by queG (b4166); evidence: experimental, PMID 21502530

Genes (4): queF, tgt, queA, queG
